COA6 (SGD:S000004857)
Organism: Saccharomyces cerevisiae S288C
Type: Gene Ontology causal activity model

Annotated activities:
- COA6 has copper ion binding [direct assay: PMID 25959673]
- COA6 acts in intracellular copper ion homeostasis [mutant phenotype: PMID 24549041]
- COA6 acts in mitochondrial respiratory chain complex IV assembly [mutant phenotype: PMID 22984289]
Other statements:
- COA6 (located in cytoplasm) [high throughput direct assay: PMID 14562095]
- COA6 (located in mitochondrial intermembrane space) [direct assay: PMID 22984289]
- COA6 (located in mitochondrion) [high throughput direct assay: PMID 24769239]
- COA6 (located in nucleus) [high throughput direct assay: PMID 14562095]